mntR regulon
Bacillus subtilis 168, CoryneRegNet 7

Regulator gene: BSU_24520, transcriptional regulator (hydrogen peroxide sensing, allosterically regulated by Mn2+)

Targets (2):
- mntH (BSU_04360), proton-coupled manganese transporter: site TAATTTGCCTTAAGGAAACT, experimental (DBTBS), PMID 10760146
Operon starting at BSU_30770
  - mntA (BSU_30770), manganese ABC transporter (manganese binding lipoprotein): site AATTTTGCATGAGGGAAACT, experimental (DBTBS), PMID 10760146
